# HNRNPDL mutation
KEGG variant 9987v1, Homo sapiens
Type: Loss of function
Gene: HNRNPDL  heterogeneous nuclear ribonucleoprotein D like

Variations:
- mutations; OmimVar: 607137

Networks:
- Spliceosome (nt06547)

Diseases:
- Limb-girdle muscular dystrophy (H00593)

References:
- Vieira NM et al. A defect in the RNA-processing protein HNRPDL causes limb-girdle muscular dystrophy 1G (LGMD1G). Hum Mol Genet 23:4103-10 (2014) PMID:24647604
